A KEGG ortholog group

[Reactions catalysed]
Acetyl-CoA + G13037 <=> CoA + G13038 (R07815)

[Pathways]
Glycosaminoglycan degradation (map00531)
Metabolic pathways (map01100)
Lysosome (map04142)

[Modules]
Heparan sulfate degradation (M00078)

[Diseases]
Mucopolysaccharidosis type III (H00130)
Mucopolysaccharidosis (H00421)
Retinitis pigmentosa (H00527)

[Functional classification]
Enzymes > 2. Transferases > 2.3  Acyltransferases > 2.3.1  Transferring groups other than aminoacyl groups > 2.3.1.78  this ortholog

Name of this ortholog: heparan-alpha-glucosaminide N-acetyltransferase
KEGG ortholog K10532
Symbol: HGSNAT
EC: 2.3.1.78

[Genes in model organisms]
Homo sapiens (human): HGSNAT
Mus musculus (house mouse): Hgsnat
Drosophila melanogaster (fruit fly): Hgsnat
Arabidopsis thaliana (thale cress): AT5G27730
Rattus norvegicus (rat): Hgsnat
Danio rerio (zebrafish): hgsnat, si:dkey-192p21.6

[Cross-references]
GO: 0015019

[References]
Fan X et al. Identification of the gene encoding the enzyme deficient in mucopolysaccharidosis IIIC (Sanfilippo disease type C). Am J Hum Genet 79:738-44 (2006) doi:10.1086/508068
